MNXR185115: cis-methoxy-C59-meroacyl-[acp] synthetase

Reaction: a cis-methoxy-C59-meroacyl-[acp] + ATP + H2O = a cis-methoxy-C59-meroacyl-adenylate + diphosphate + ACP
Not balanced or not checked.
Compounds:
- a cis-methoxy-C59-meroacyl-[acp] (MNXM10978; metacycM:cis-19-CP-37-Mex-38-Me-C59-ACPs), C73H139N3O10PS*2, charge -1, SMILES [*]N[C@@H](COP(=O)([O-])OCC(C)(C)[C@@H](O)C(=O)NCCC(=O)NCCSC(=O)CCCCCCCCCCCCCCCCC[C@@H]1C[C@@H]1CCCCCCCCCCCCCCCCC(OC)C(C)CCCCCCCCCCCCCCCCCC)C([*])=O
- ATP (MNXM3; chebi:30616), C10H12N5O13P3, charge -4, SMILES NC1=NC=NC2=C1N=CN2[C@@H]1O[C@H](COP(=O)([O-])OP(=O)([O-])OP(=O)([O-])[O-])[C@@H](O)[C@H]1O
- H2O (WATER; mnx:WATER), H2O, charge 0, SMILES [H]O[H]
- a cis-methoxy-C59-meroacyl-adenylate (MNXM11196; metacycM:CPD1G-204), C69H127N5O9P, charge -1, SMILES CCCCCCCCCCCCCCCCCCC(C)C(CCCCCCCCCCCCCCCCC1CC1CCCCCCCCCCCCCCCCCC(=O)OP(=O)([O-])OC[C@H]1O[C@@H](N2C=NC3=C(N)N=CN=C32)[C@H](O)[C@@H]1O)OC
- diphosphate (MNXM11; chebi:33019), HO7P2, charge -3, SMILES [H]OP(=O)([O-])OP(=O)([O-])[O-]
- ACP (MNXM740696; seedM:cpd11493)

The same reaction in each source database:
- ModelSEED rxn43379 (cis-methoxy-C59-meroacyl-[acp] synthetase): H2O + ATP + a cis-methoxy-C59-meroacyl-[acp] = PPi + ACP + CPD1G-204
